Organism: Microcystis aeruginosa (strain NIES-843 / IAM M-2473)

Member: Light-independent protochlorophyllide reductase subunit B, gene chlB (MAE_53860), UniProt B0JGE2, EC 1.3.7.7
  chlorophyllide a + oxidized 2[4Fe-4S]-[ferredoxin] + 2 ADP + 2 phosphate = protochlorophyllide a + reduced 2[4Fe-4S]-[ferredoxin] + 2 ATP + 2 H2O [RHEA:28202]
  Cofactors: [4Fe-4S] cluster
  Function: Component of the dark-operative protochlorophyllide reductase (DPOR) that uses Mg-ATP and reduced ferredoxin to reduce ring D of protochlorophyllide (Pchlide) to form chlorophyllide a (Chlide). This reaction is light-independent. The NB-protein (ChlN-ChlB) is the catalytic component of the complex.
  Evidence for the pathway: by sequence model
Member: Light-independent protochlorophyllide reductase iron-sulfur ATP-binding protein, gene chlL (MAE_16230), UniProt B0JVB1, EC 1.3.7.7
  chlorophyllide a + oxidized 2[4Fe-4S]-[ferredoxin] + 2 ADP + 2 phosphate = protochlorophyllide a + reduced 2[4Fe-4S]-[ferredoxin] + 2 ATP + 2 H2O [RHEA:28202]
  Cofactors: [4Fe-4S] cluster
  Function: Component of the dark-operative protochlorophyllide reductase (DPOR) that uses Mg-ATP and reduced ferredoxin to reduce ring D of protochlorophyllide (Pchlide) to form chlorophyllide a (Chlide). This reaction is light-independent. The L component serves as a unique electron donor to the NB-component of the complex, and binds Mg-ATP.
  Evidence for the pathway: by sequence model

Pathway: chlorophyll biosynthesis (light-independent) (porphyrin-containing compound metabolism) in Microcystis aeruginosa (strain NIES-843 / IAM M-2473).
